SynGO synapse annotation of C1qc
GO-CAM causal activity model. Organism: Mus musculus.
Rationale: Figure 6i-k: "Using cryo-immuno electron microscopy, we found that C1q protein was localized to and near to the surfaces of presynaptic and postsynaptic structures" "Dual-immunogold analysis in the dentate gyrus molecular layer of aged mice. C1q immunoreactivity (12 nm gold particles, arrows) was detected in close proximity to both presynaptic (green) and postsynaptic (brown) elements. In contrast, synaptophysin immunoreactivity (6 nm gold particles, white arrowheads) was detected inside clearly identifiable presynaptic terminals as well as associated with unidentifiable structures, likely reflecting presynaptic terminals". Experimental description: M&M: "Cryo-immunogold electron microscopy experiments were performed based on the Tokuyasu technique (Tokuyasu, 1980). Briefly, mice were perfused" antibody: "Mouse C1q was purified from normal mouse serum (Genetex) as previously described (Li et al., 2008)," "Immunization of rabbits with purified mouse C1q and subsequent cloning of anti-C1q antibody producing hybridoma cells was done by Epitomics. Antibody-producing hybridoma clones were further selected by ELISA screening and individual antibody clones were further selected and characterized by SDS-PAGE and immunohistochemistry."
Gene products: C1qc

Annotated activities:
1. activity of C1qc [PMID 23946404]
   occurs in: extrinsic component of postsynaptic membrane (part of glutamatergic synapse (part of hippocampal formation)) [PMID 23946404]